Organism: Homo sapiens
EC: 3.1.4.53
Location: Cytoplasmic
General function: Involved in catalytic activity
Specific function: Hydrolyzes the second messenger cAMP, which is a key regulator of many important physiological processes. May be involved in the control of cAMP-mediated neural activity and cAMP metabolism in the brain.
Domains: PDEase_I (PF00233)

Reactions
Adenosine 3',5'-cyclic phosphate + Water = Adenosine monophosphate (experimental data)
Cyclic AMP + Water = Adenosine monophosphate (experimental data; R00191)
Cyclic GMP + Water = Guanosine monophosphate (experimental data; R01234)

Associated metabolites
Cyclic AMP; Adenosine monophosphate; Cyclic GMP; Guanosine monophosphate; Water; Dyphylline (PMID 17139284, 17016423); Ketotifen (PMID 17139284, 17016423)

Pathways
3',5'-cyclic AMP degradation; Morphine addiction (map05032); Purine metabolism (map00230); Purine metabolism (map00230)

Gene Ontology
Biological process: synaptic transmission; signal transduction; cAMP catabolic process
Cellular component: cytosol
Function: hydrolase activity, acting on ester bonds; 3',5'-cyclic-nucleotide phosphodiesterase activity; cyclic-nucleotide phosphodiesterase activity; phosphoric ester hydrolase activity; phosphoric diester hydrolase activity; catalytic activity; hydrolase activity
Molecular function: metal ion binding; 3',5'-cyclic-AMP phosphodiesterase activity
Process: signal transduction; biological regulation; regulation of biological process; regulation of cellular process

References
PMID 14574404, PMID 15489334, PMID 19369195, PMID 18220336, PMID 10814504, PMID 10872825

Protein: cAMP-specific 3',5'-cyclic phosphodiesterase 7B (gene PDE7B, UniProt Q9NP56, HMDBP00612, locus 6q23-q24)